Pathway figure: Inhibition of anti-inflammatory pathway through suppressors of cytokine signalling (Socs2/Socs3) in the initiation of hepatocellular carcinoma
Paper: Inhibition of anti-inflammatory pathway through suppressors of cytokine signalling (Socs2/Socs3) in the initiation of hepatocellular carcinoma. Isbah Ashfaq, et al. Saudi J Biol Sci. 2022 Aug;29(8):103348. PMC9253924, F45
Automatic matches of the figure's words to Homo sapiens gene names (unchecked): CYP1A2, CYP2E1, CYP1A1, MYD88, SOCS2, SOCS3, KRT18

Caption: Figure
